Automatic matches of the figure's words to Homo sapiens gene names (unchecked): CD14, CD68, CD163, TAM, STAT3, CD33

Caption: The immunosuppressive and tumor-promoting functions of TAMs and MDSCs in HCC. HCC TAMs and MDSCs suppress T cell effector functions through their expression of IDO, arginase, B7-H1 (PD-L1) and Galectin-9, induction and recruitment of regulatory T cells, as well as MDSC-mediated suppression of NK cells. TAMs promote HCC development and proliferation through TNFα and IL-6-activated NF-κB and C/EBPβ pathway. TAM-derived SDF-1α, VEGF and MMPs induce angiogenesis in HCC. HCC TAMs enhance CSCs through IL-6-activated STAT3 signaling. HCC TAMs are found at the invasive front of tumors and associated with invasion and metastasis. TAM-derived TGFβ induce EMT and enhance HCC metastasis. MMPs disrupt basement membrane and also facilitate tumor cell invasion. Surface markers used to identify HCC TAMs and MDSCs in mouse and human are listed in blue.
Paper: Myeloid Cells in Hepatocellular Carcinoma. Shanshan Wan, et al. Hepatology. ;62(4):1304-1312. PMC4589430, Figure 2
Pathway figure: Immunosuppressive and tumor-promoting functions of TAMs and MDSCs in HCC
